BioModels MODEL2402290001: Gulhane2022 - Sphingolipid metabolism and PI3K-AKT axis in NSCLC (part 2 of 2)

Publication: PMID 35977046

In this model, we demonstrated that the increased expression of sphingolipids enzyme affects PI3K-AKT signaling axis and its downstream signaling mediators resulting in cancer progression

31. 31: CDK-Cyclin => Cell cycle progression
   rate = mw772afae4_adb8_43c1_8e3b_c26d69fe3f03 * mw285de78e_fd46_4916_9450_ab7fc3589c54 / (mwd2bcc67f_b816_44e0_a5db_80d8a9aff80e + mw285de78e_fd46_4916_9450_ab7fc3589c54)
   with mw772afae4_adb8_43c1_8e3b_c26d69fe3f03 (Vm1) = 3200 molecule/second, mwd2bcc67f_b816_44e0_a5db_80d8a9aff80e (Km1) = 1600 molecule
32. 32: JNK => IKB P50-P65
   rate = mw1f4e9fc5_0a68_4655_bbbc_95e9c6495305 * mw9026e676_f7b2_4fdf_9590_96721f05fc3c / (mwce5255ad_e199_4391_be58_5a1ff47a0d43 + mw9026e676_f7b2_4fdf_9590_96721f05fc3c)
   with mw1f4e9fc5_0a68_4655_bbbc_95e9c6495305 (Vm1) = 40 molecule/second, mwce5255ad_e199_4391_be58_5a1ff47a0d43 (Km1) = 20 molecule
33. 33: NFKB + Cell survival gene => TNFA + Cyclin D1 + Cell survival gene
   rate = mw6b5969a6_3584_4573_9ce3_fd5d96a057ed * mw8a4403af_8228_472b_bbda_f4645a783c0e^mwf2b46d1d_ab49_41ac_864a_da99491ece9d / (mw44d56571_b993_4465_b9c6_c211198969eb + mw8a4403af_8228_472b_bbda_f4645a783c0e^mwf2b46d1d_ab49_41ac_864a_da99491ece9d)
   with mw6b5969a6_3584_4573_9ce3_fd5d96a057ed (Vm1) = 1500 molecule/second, mwf2b46d1d_ab49_41ac_864a_da99491ece9d (n1) = 1, mw44d56571_b993_4465_b9c6_c211198969eb (km1) = 750 molecule
34. 34: Stress => DNA Damage
   rate = mwa52fbc11_2998_40d6_800c_2c4affc40019 * mw14596583_915d_40ef_b134_a2c75b12b518 / (mwc1cb0c36_1703_4261_b0ae_0553fb8295a1 + mw14596583_915d_40ef_b134_a2c75b12b518)
   with mwa52fbc11_2998_40d6_800c_2c4affc40019 (Vm1) = 160 molecule/second, mwc1cb0c36_1703_4261_b0ae_0553fb8295a1 (Km1) = 80 molecule
35. 35: DNA Damage => ATM + ATR
   rate = mwdbfbb389_1cd8_4c15_a897_743d8360e7d7 * mw949a1288_b668_4d19_93a3_2863b0ba5b80^mwecebe7c8_1762_4af1_b8b7_e2697fdb1584 / (mwbe6deb93_b032_4674_84a7_5c423cc3d3d0 + mw949a1288_b668_4d19_93a3_2863b0ba5b80^mwecebe7c8_1762_4af1_b8b7_e2697fdb1584)
   with mwdbfbb389_1cd8_4c15_a897_743d8360e7d7 (Vm1) = 300 molecule/second, mwecebe7c8_1762_4af1_b8b7_e2697fdb1584 (n1) = 1, mwbe6deb93_b032_4674_84a7_5c423cc3d3d0 (Km1) = 150 molecule
36. 36: ATM => Chk2
   rate = mw3802ec7c_6375_4c29_b23c_2bd2f75229c5 * mwf1417023_0fcb_4329_81af_f8b960dfbaf8 / (mw9bf3d9c1_0d2e_4977_95f5_bc25da3493ce + mwf1417023_0fcb_4329_81af_f8b960dfbaf8)
   with mw3802ec7c_6375_4c29_b23c_2bd2f75229c5 (Vm1) = 400 molecule/second, mw9bf3d9c1_0d2e_4977_95f5_bc25da3493ce (Km1) = 200 molecule
37. 37: ATR => Chk1
   rate = mw055f6da2_c3dc_4a41_ba83_c095928cb4f2 * mw78c72422_4a66_4713_a4fe_4f095188b235 / (mw011bfb72_0cfc_4627_94d7_0fe1d07713bb + mw78c72422_4a66_4713_a4fe_4f095188b235)
   with mw055f6da2_c3dc_4a41_ba83_c095928cb4f2 (Vm1) = 400 molecule/second, mw011bfb72_0cfc_4627_94d7_0fe1d07713bb (Km1) = 200 molecule
38. 38: eIF4E => Protein Synthesis
   rate = mwa23ec394_8be3_4857_bd38_102ff2f905d3 * mw25ca8ae9_989c_47d3_b5e5_9b629e244252 / (mw7acf20f0_64de_4259_a702_b7d32a03f574 + mw25ca8ae9_989c_47d3_b5e5_9b629e244252)
   with mwa23ec394_8be3_4857_bd38_102ff2f905d3 (Vm1) = 500 molecule/second, mw7acf20f0_64de_4259_a702_b7d32a03f574 (Km1) = 250 molecule
39. 39: S6 => HIF1a [CYTOSOL]
   rate = mw950bd15e_4453_4587_b75a_e0d1ba2d7c24 * mw8f938eb5_fbbc_4eb7_9e27_3a61a5e799da / (mw238a3abb_672e_454a_ac0b_f81150671941 + mw8f938eb5_fbbc_4eb7_9e27_3a61a5e799da)
   with mw950bd15e_4453_4587_b75a_e0d1ba2d7c24 (Vm1) = 500 molecule/second, mw238a3abb_672e_454a_ac0b_f81150671941 (Km1) = 250 molecule
40. 40: Serine/Palmitoyl + SPT => 3-ketodihydrosphinganine + SPT
   rate = mw9e6b33d5_941a_40d1_8a54_99e4d809aff2 * mwea157ea7_a2b1_47f0_8b4a_6b259a86f29b / (mw626e5106_165b_46d4_874e_4d5bda116d20 + mwea157ea7_a2b1_47f0_8b4a_6b259a86f29b)
   with mw9e6b33d5_941a_40d1_8a54_99e4d809aff2 (Vm1) = 11 molecule/second, mw626e5106_165b_46d4_874e_4d5bda116d20 (Km1) = 5.5 molecule
41. 41: 3-ketodihydrosphinganine + KDSR => Dihydrosphingosine + KDSR
   rate = mw580c40be_2c56_4166_9ef3_d9dbd1f5ca87 * mw687af191_2dac_424e_b4ab_6b7c739cebeb / (mw346961b7_dc67_4742_bbdb_b19942e58e1f + mw687af191_2dac_424e_b4ab_6b7c739cebeb)
   with mw580c40be_2c56_4166_9ef3_d9dbd1f5ca87 (Vm1) = 22.2 molecule/second, mw346961b7_dc67_4742_bbdb_b19942e58e1f (Km1) = 11 molecule
42. 42: Dihydrosphingosine + CERS1-6 => Dihydroceramide + CERS1-6
   rate = mw6fff9882_c315_463c_bdc7_8efe270a0c09 * mwfdce5a1c_6793_4786_aaaf_d8663f39d64d / (mwb3fce516_0f9e_4aa5_9fc3_d5ace02e155b + mwfdce5a1c_6793_4786_aaaf_d8663f39d64d)
   with mw6fff9882_c315_463c_bdc7_8efe270a0c09 (Vm1) = 45 molecule/second, mwb3fce516_0f9e_4aa5_9fc3_d5ace02e155b (Km1) = 22.5 molecule
43. 43: Dihydroceramide + DEGS1-2 => Ceramide [ENDOPLASMIC RETICULUM] + DEGS1-2
   rate = mwcea1fa8e_f659_423f_bd6e_774dd0f4030e * mw20e7d383_3e3a_4f41_b6e1_7061456d22ac / (mw761808bf_e272_4743_aa22_f7becc87bf60 + mw20e7d383_3e3a_4f41_b6e1_7061456d22ac)
   with mwcea1fa8e_f659_423f_bd6e_774dd0f4030e (Vm1) = 88 molecule/second, mw761808bf_e272_4743_aa22_f7becc87bf60 (Km1) = 44 molecule
44. 44: Ceramide [ENDOPLASMIC RETICULUM] => Ceramide G
   rate = mw4ac5053c_95a4_4b01_878a_bd5be1acd0a3 * mw796e5664_0f3f_4e56_b67c_887db75f4e47
   with mw4ac5053c_95a4_4b01_878a_bd5be1acd0a3 (kForward) = 0.00962 1/second
45. 45: UGCG + Ceramide G => Glucosyl Ceramide + UGCG
   rate = mw46592c2f_43d1_4d5b_b4bf_2c4ac694c1ce * mw16e4d4fa_5673_4d55_b57a_4483b815df0b / (mw44248024_5644_49c2_853a_ae96093de112 + mw16e4d4fa_5673_4d55_b57a_4483b815df0b)
   with mw46592c2f_43d1_4d5b_b4bf_2c4ac694c1ce (Vm1) = 60 molecule/second, mw44248024_5644_49c2_853a_ae96093de112 (Km1) = 30 molecule
46. 46: Glucosyl Ceramide => Complex glycosphingolipid
   rate = mw8b9ea582_0eb4_4890_a333_a11838c6bf3d * mw24863b06_4837_42e4_8f08_cdf212863ea0 / (mw19c34f2b_9ce7_4955_8340_b34be455e5e9 + mw24863b06_4837_42e4_8f08_cdf212863ea0)
   with mw8b9ea582_0eb4_4890_a333_a11838c6bf3d (Vm1) = 120 molecule/second, mw19c34f2b_9ce7_4955_8340_b34be455e5e9 (Km1) = 60 molecule
47. 47: Sphingomyelin [CYTOSOL] + SMPD => Ceramide [CYTOSOL] + SMPD
   rate = mwcfb162d7_303b_4da5_9fe1_8c1bea7ce138 * mw2ece14cf_5127_4787_8b73_d943bef03108 / (mwa9692570_7fad_4d2b_819c_42e21ffeb871 + mw2ece14cf_5127_4787_8b73_d943bef03108)
   with mwcfb162d7_303b_4da5_9fe1_8c1bea7ce138 (Vm1) = 220 molecule/second, mwa9692570_7fad_4d2b_819c_42e21ffeb871 (Km1) = 110 molecule
48. 48: Ceramide [CYTOSOL] + CDASE => Sphingosine + CDASE
   rate = mwbebedf92_002b_4121_a134_351ca8886278 * mwc3a9ef91_26f7_41e3_bb05_5730c43fee94 / (mwdedf3f48_e402_46c5_8f36_7aad2b30c617 + mwc3a9ef91_26f7_41e3_bb05_5730c43fee94)
   with mwbebedf92_002b_4121_a134_351ca8886278 (Vm1) = 420 molecule/second, mwdedf3f48_e402_46c5_8f36_7aad2b30c617 (Km1) = 210 molecule
49. 49: SPHK 1/2 + Sphingosine => SPHK 1/2 + S1Ps_1
   rate = mw8ccb0025_c307_45f6_ad3b_b511d78601d9 * mwb31fd8c1_26e1_4747_a093_45831b923c48 / (mwd266b45b_001e_418e_99d1_2778e71da2de + mwb31fd8c1_26e1_4747_a093_45831b923c48)
   with mw8ccb0025_c307_45f6_ad3b_b511d78601d9 (Vm1) = 820 molecule/second, mwd266b45b_001e_418e_99d1_2778e71da2de (Km1) = 410 molecule
50. 50: S1Ps + S1P1-5 => S1PC
   rate = mw8a9cdcb4_6885_4ef9_b16f_88d23ebbf453 * mw06aad7af_4080_4334_af7d_c26858851f80 * mw3d36e762_15d8_455e_be19_baba4c3ee0d3
   with mw8a9cdcb4_6885_4ef9_b16f_88d23ebbf453 (kForward) = 1.325e-07 1/(molecule*second)
51. 51: S1Ps_1 + ABCC1 => S1Ps
   rate = mw7c8a5f56_01fb_4737_b442_34207fd70297 * mwc8778a90_4cb5_4b3f_bfb5_76d221a2ff49 * mw6a886316_0d22_48b3_accc_2c490abb29b7
   with mw7c8a5f56_01fb_4737_b442_34207fd70297 (kForward) = 1.27e-07 1/(molecule*second)
52. 52: MDM2 gene => MDM2
   rate = mw5dcd5fb0_4d78_4fac_a856_31369a55ab7c * mwe2740bbe_bf7d_4215_b077_9ba0cba6a323^mw404e231a_69f2_4f68_83bd_a38b56bea8e1 / (mw4943073a_f984_4169_910a_7ce40d9aebf5 + mwe2740bbe_bf7d_4215_b077_9ba0cba6a323^mw404e231a_69f2_4f68_83bd_a38b56bea8e1)
   with mw5dcd5fb0_4d78_4fac_a856_31369a55ab7c (Vm1) = 500 molecule/second, mw404e231a_69f2_4f68_83bd_a38b56bea8e1 (n1) = 1, mw4943073a_f984_4169_910a_7ce40d9aebf5 (Km1) = 250 molecule
53. 53: Stress => P38
   rate = mw9029e08d_dfe7_41b3_a992_4524b03a60c0 * mw14596583_915d_40ef_b134_a2c75b12b518 / (mwf53473fe_d7e6_4dea_a897_06d772da4224 + mw14596583_915d_40ef_b134_a2c75b12b518)
   with mw9029e08d_dfe7_41b3_a992_4524b03a60c0 (Vm1) = 20 molecule/second, mwf53473fe_d7e6_4dea_a897_06d772da4224 (Km1) = 10 molecule
54. 54: P38 => IKB P50-P65
   rate = mwa37cb096_9021_4910_ac00_1c7505e70762 * mw3e050d34_e579_4d21_87e7_2353b8bd820c / (mwa25776fb_2eb0_4c1f_9ee2_0538b47d5e22 + mw3e050d34_e579_4d21_87e7_2353b8bd820c)
   with mwa37cb096_9021_4910_ac00_1c7505e70762 (Vm1) = 40 molecule/second, mwa25776fb_2eb0_4c1f_9ee2_0538b47d5e22 (Km1) = 20 molecule
55. 55: S1PC => PI3K + Ras
   rate = mwf28aa028_df91_4ecc_bd0d_1b7e5eca98cb * mw8b9821fc_b0ae_422f_bb0b_7ca31cdd47a7 / (mwc26a5b2e_84a0_433b_b763_0e64f30200aa + mw8b9821fc_b0ae_422f_bb0b_7ca31cdd47a7)
   with mwf28aa028_df91_4ecc_bd0d_1b7e5eca98cb (Vm1) = 900 molecule/second, mwc26a5b2e_84a0_433b_b763_0e64f30200aa (Km1) = 450 molecule
56. 56: Ceramide G + SGMS => Sphingomyelin [GOLGI COMPLEX] + SGMS
   rate = mw448d0668_6e54_4f05_a842_475dcc30f7e5 * mw16e4d4fa_5673_4d55_b57a_4483b815df0b / (mwb9b0f82b_dbc6_4b5d_8f68_ca2755882770 + mw16e4d4fa_5673_4d55_b57a_4483b815df0b)
   with mw448d0668_6e54_4f05_a842_475dcc30f7e5 (Vm1) = 110 molecule/second, mwb9b0f82b_dbc6_4b5d_8f68_ca2755882770 (Km1) = 50.5 molecule
57. 57: Sphingomyelin [GOLGI COMPLEX] => Sphingomyelin [CYTOSOL]
   rate = mw189f104e_1688_493c_9055_d03f6f614c24 * mwfdf7e67b_a2c6_4ad0_b5e4_531b7bb5cfe8
   with mw189f104e_1688_493c_9055_d03f6f614c24 (kForward) = 0.00957 1/second
58. 58: Ras => RAF
   rate = mw1654f9b8_02f1_4fbd_96fe_d1b51397628b * mw338974cb_3199_4092_a3fe_e32b9b3fc4d6 / (mwa738dea7_2185_4b25_8a97_b330d68f3d1d + mw338974cb_3199_4092_a3fe_e32b9b3fc4d6)
   with mw1654f9b8_02f1_4fbd_96fe_d1b51397628b (Vm1) = 900 molecule/second, mwa738dea7_2185_4b25_8a97_b330d68f3d1d (Km1) = 450 molecule
59. 59: RAF => MEK1/2
   rate = mw97463c2a_2b8c_4d28_9b2d_f5f1e64d7c25 * mwbb9de3c8_b547_4464_9f0d_9ac278c115e8 / (mw17b1a6a7_7845_459d_ac51_e73f0a5062e4 + mwbb9de3c8_b547_4464_9f0d_9ac278c115e8)
   with mw97463c2a_2b8c_4d28_9b2d_f5f1e64d7c25 (Vm1) = 1600 molecule/second, mw17b1a6a7_7845_459d_ac51_e73f0a5062e4 (Km1) = 800 molecule
60. 60: MEK1/2 => ERK1/2
   rate = mw09911509_8c36_4da3_82d1_3bb9d6af3455 * mw14927837_4b08_4db3_a48b_b0b5fea8616a / (mwb7136cd1_8290_4fab_b8a0_5304ad506c42 + mw14927837_4b08_4db3_a48b_b0b5fea8616a)
   with mw09911509_8c36_4da3_82d1_3bb9d6af3455 (Vm1) = 4000 molecule/second, mwb7136cd1_8290_4fab_b8a0_5304ad506c42 (Km1) = 2000 molecule
61. 61: AKT + STAT3 => STAT3-P [CYTOSOL] + AKT
   rate = mwb27d9fa0_07d3_4acb_b9bb_ba8a7d9b7011 * mwf33b6d6a_697e_4b62_b418_0b914c72e4b8 / (mwea3e9a0d_b0b1_4600_a386_6712c6bc7ceb + mwf33b6d6a_697e_4b62_b418_0b914c72e4b8)
   with mwb27d9fa0_07d3_4acb_b9bb_ba8a7d9b7011 (Vm1) = 600 molecule/second, mwea3e9a0d_b0b1_4600_a386_6712c6bc7ceb (Km1) = 300 molecule
62. 62: NEMO Complex + AKT => IKB P50-P65 + AKT
   rate = mw2e0b1a09_ef4e_4caf_be67_f24bc464da18 * mw58c4b2b8_1b58_4b56_82a0_a0d8b03df6a3 / (mwb3afdbf1_e645_4140_9cd1_7504e6b2dc63 + mw58c4b2b8_1b58_4b56_82a0_a0d8b03df6a3)
   with mw2e0b1a09_ef4e_4caf_be67_f24bc464da18 (Vm1) = 100 molecule/second, mwb3afdbf1_e645_4140_9cd1_7504e6b2dc63 (Km1) = 50 molecule
63. 63: AKT + MDM2 => MDM2-P + AKT
   rate = mwb92b7ff0_7186_4081_8d2d_37221fff94af * mwb925db3a_2f26_4632_9aae_953bdc7ce008 / (mw55e6c31a_c7bc_4fc7_9c9c_0b895f16710c + mwb925db3a_2f26_4632_9aae_953bdc7ce008)
   with mwb92b7ff0_7186_4081_8d2d_37221fff94af (Vm1) = 480 molecule/second, mw55e6c31a_c7bc_4fc7_9c9c_0b895f16710c (Km1) = 240 molecule
64. 64: MDM2-P + P53-P => Cell cycle progression + MDM2-P + Anti apoptosis
   rate = mw8d9c601e_c3db_4a0b_a7ce_95f6164612d2 * mw89a0b48f_3b5f_44f7_ae63_09de069048fa / ((mw80aa5354_63f4_4119_b9c7_f5608bb92915 + mw89a0b48f_3b5f_44f7_ae63_09de069048fa) * (1 + mw4ebee6db_71a9_4fbd_829c_4fc9528a412e / mwb2eda4d8_a256_4bfd_af90_563c57ca133e))
   with mw8d9c601e_c3db_4a0b_a7ce_95f6164612d2 (Vm1) = 100 molecule/second, mw80aa5354_63f4_4119_b9c7_f5608bb92915 (Ks1) = 50 molecule, mwb2eda4d8_a256_4bfd_af90_563c57ca133e (Ki1) = 50 molecule
65. 65: PIP3 => PLD 1/2
   rate = mwe6f07236_7492_4f38_bb11_a53e7a061d79 * mw0fe75bdd_2519_4f40_8dcc_953431bec0cb / (mw94063a59_c895_4b55_aee7_daee919c8ac2 + mw0fe75bdd_2519_4f40_8dcc_953431bec0cb)
   with mwe6f07236_7492_4f38_bb11_a53e7a061d79 (Vm1) = 120 molecule/second, mw94063a59_c895_4b55_aee7_daee919c8ac2 (Km1) = 60 molecule
66. 66: PLD 1/2 => SPHK 1/2
   rate = mw3f9feda9_7a10_4a53_a5cc_8dbb6a37ee1c * mw04d51922_e01d_46b5_9a76_bab7f008c4de / (mw2535feae_cd42_42bb_9f2a_21fcff16d08e + mw04d51922_e01d_46b5_9a76_bab7f008c4de)
   with mw3f9feda9_7a10_4a53_a5cc_8dbb6a37ee1c (Vm1) = 300 molecule/second, mw2535feae_cd42_42bb_9f2a_21fcff16d08e (Km1) = 150 molecule
67. 67: ERK1/2 => SPHK 1/2
   rate = mw44fdfc6f_8f05_44f9_8003_39098452b881 * mwdfa17572_9bd9_4e75_a687_f308cdd5c968 / (mw2dabe977_4b05_4dfd_9da7_4cf73cb2d454 + mwdfa17572_9bd9_4e75_a687_f308cdd5c968)
   with mw44fdfc6f_8f05_44f9_8003_39098452b881 (Vm1) = 7000 molecule/second, mw2dabe977_4b05_4dfd_9da7_4cf73cb2d454 (Km1) = 3500 molecule
68. 68: S1PC => G 12/13
   rate = mw362578f2_974f_4541_8fd6_27593d05c003 * mw8b9821fc_b0ae_422f_bb0b_7ca31cdd47a7 / (mwd022fed6_afd9_49d2_ad97_a1a70fac4982 + mw8b9821fc_b0ae_422f_bb0b_7ca31cdd47a7)
   with mw362578f2_974f_4541_8fd6_27593d05c003 (Vm1) = 740 molecule/second, mwd022fed6_afd9_49d2_ad97_a1a70fac4982 (Km1) = 340 molecule
69. 69: G 12/13 => Rho
   rate = mw02445a08_2526_4b20_beb4_4b0bc381fdde * mwaf22f464_45ed_4b15_b772_133cf45a58a1 / (mwd6fbd898_b341_49b8_b56b_84810b65531a + mwaf22f464_45ed_4b15_b772_133cf45a58a1)
   with mw02445a08_2526_4b20_beb4_4b0bc381fdde (Vm1) = 730 molecule/second, mwd6fbd898_b341_49b8_b56b_84810b65531a (Km1) = 365 molecule
70. 70: Rho => ROCK
   rate = mw50271e46_2783_4468_a45d_fc06a0fdffa1 * mwa43e1c48_1c75_40a4_aa38_0992ce75c570 / (mw0ae753ce_8ac1_4ab2_be41_99977a0260c1 + mwa43e1c48_1c75_40a4_aa38_0992ce75c570)
   with mw50271e46_2783_4468_a45d_fc06a0fdffa1 (Vm1) = 725 molecule/second, mw0ae753ce_8ac1_4ab2_be41_99977a0260c1 (Km1) = 362.5 molecule
71. 71: ROCK => P50-RelA
   rate = mwc31add83_1129_4c47_b2e5_4d4e246fd577 * mwc7c21bc7_558e_479c_ad60_468d1bf4a876 / (mwa75a5f40_0acd_4d44_8295_b205c5e73c50 + mwc7c21bc7_558e_479c_ad60_468d1bf4a876)
   with mwc31add83_1129_4c47_b2e5_4d4e246fd577 (Vm1) = 1500 molecule/second, mwa75a5f40_0acd_4d44_8295_b205c5e73c50 (Km1) = 750 molecule
72. 72: P53 + Chk2 + Chk1 => P53-P + Chk2 + Chk1
   rate = mw696f8856_978d_473e_8bb4_fb1760c75480 * mw53b1c5c8_d4bf_481f_9845_4fd35bbe98b7 / (mw7a97076c_e673_41d9_ba39_4354c90d193e + mw53b1c5c8_d4bf_481f_9845_4fd35bbe98b7)
   with mw696f8856_978d_473e_8bb4_fb1760c75480 (Vm1) = 10 molecule/second, mw7a97076c_e673_41d9_ba39_4354c90d193e (Km1) = 5 molecule
73. 73: S6 => Protein Synthesis
   rate = mw9dce1b7f_5133_40cb_a4de_8d5df0106a17 * mw8f938eb5_fbbc_4eb7_9e27_3a61a5e799da / (mwcd9e946d_77ac_48dc_8ad7_39b9c548f7be + mw8f938eb5_fbbc_4eb7_9e27_3a61a5e799da)
   with mw9dce1b7f_5133_40cb_a4de_8d5df0106a17 (Vm1) = 1200 molecule/second, mwcd9e946d_77ac_48dc_8ad7_39b9c548f7be (Km1) = 600 molecule
74. 74: XIAP => Anti apoptosis
   rate = mwf83d459f_bd44_466f_a3be_2384e5d2bbc8 * mw08dcf9f9_9688_4046_8179_aa89022f84fa / (mw8069c0dd_5559_418c_93e6_ace31559d6ab + mw08dcf9f9_9688_4046_8179_aa89022f84fa)
   with mwf83d459f_bd44_466f_a3be_2384e5d2bbc8 (Vm1) = 2200 molecule/second, mw8069c0dd_5559_418c_93e6_ace31559d6ab (Km1) = 1100 molecule
75. 75: GTP => Rheb
   rate = mwe0cae629_e968_4fb5_9910_3070c4c6b56b * mw5c618660_fea8_4d31_9695_b5496f505931 / (mwec4f56b7_6ffe_47c9_866f_f40dd3ef647b + mw5c618660_fea8_4d31_9695_b5496f505931)
   with mwe0cae629_e968_4fb5_9910_3070c4c6b56b (Vm1) = 200 molecule/second, mwec4f56b7_6ffe_47c9_866f_f40dd3ef647b (Km1) = 100 molecule
76. 76: MAPK 1/2 => eIF4E
   rate = mwf40b5571_570c_40b8_8387_60f9c14735ab * mw173463f1_a295_4647_aebc_0c2ffe7644ba / (mwd05ccd7a_c767_4633_bdd9_6968134c1721 + mw173463f1_a295_4647_aebc_0c2ffe7644ba)
   with mwf40b5571_570c_40b8_8387_60f9c14735ab (Vm1) = 220 molecule/second, mwd05ccd7a_c767_4633_bdd9_6968134c1721 (Km1) = 110 molecule
77. 77: S6K1/2 => S6
   rate = mw0c7814aa_d74e_4fdc_86f3_72c826d3459a * mw87239465_6aec_4877_960c_d255ea24f96b / (mwcc0405d8_24e2_4329_8c91_24e27e5818ae + mw87239465_6aec_4877_960c_d255ea24f96b)
   with mw0c7814aa_d74e_4fdc_86f3_72c826d3459a (Vm1) = 1000 molecule/second, mwcc0405d8_24e2_4329_8c91_24e27e5818ae (Km1) = 500 molecule
78. 78: S6K1/2 => eIF4B
   rate = mwa2342957_422f_4cef_a40e_0283a19c4799 * mw87239465_6aec_4877_960c_d255ea24f96b / (mw331d9ffe_2d17_4be1_b71c_4f6e67c001dd + mw87239465_6aec_4877_960c_d255ea24f96b)
   with mwa2342957_422f_4cef_a40e_0283a19c4799 (Vm1) = 1000 molecule/second, mw331d9ffe_2d17_4be1_b71c_4f6e67c001dd (Km1) = 500 molecule
79. 79: eIF4B => Protein Synthesis
   rate = mw7535ade3_987b_4d4a_82ce_5c4c2596ce7d * mwb480df0b_e171_483d_a2ff_40c09bf842b1 / (mwe8ef3157_2e9b_4431_9728_8d97f3613a35 + mwb480df0b_e171_483d_a2ff_40c09bf842b1)
   with mw7535ade3_987b_4d4a_82ce_5c4c2596ce7d (Vm1) = 2000 molecule/second, mwe8ef3157_2e9b_4431_9728_8d97f3613a35 (Km1) = 1000 molecule
80. 80: eIF4E => HIF1a [CYTOSOL]
   rate = mw036e8bf8_2e63_42d5_9996_cbb517d035b0 * mw25ca8ae9_989c_47d3_b5e5_9b629e244252 / (mw06a91088_9d30_481a_afc2_ad846611dec0 + mw25ca8ae9_989c_47d3_b5e5_9b629e244252)
   with mw036e8bf8_2e63_42d5_9996_cbb517d035b0 (Vm1) = 100 molecule/second, mw06a91088_9d30_481a_afc2_ad846611dec0 (Km1) = 50 molecule
81. 81: GYS => Glucose Metabolism
   rate = mwcf320a75_aba0_4d3f_8168_440a388bff43 * mwf87c54ad_a878_40b4_acca_84fef4351054 / (mw7c18bdbf_ab4e_4746_bbb7_54a61e2f9796 + mwf87c54ad_a878_40b4_acca_84fef4351054)
   with mwcf320a75_aba0_4d3f_8168_440a388bff43 (Vm1) = 5500 molecule/second, mw7c18bdbf_ab4e_4746_bbb7_54a61e2f9796 (Km1) = 2525 molecule
82. 82: Cell survival gene + HIF1a [NUCLEUS] => Angiogenesis/Lymphangiogenesis + Cell survival gene
   rate = mwdc02f50e_ae46_42c6_945c_e724fffeef43 * mwd923db09_76fb_461e_9b17_6cea54799521^mw8407fd47_1b27_4d79_af74_f9fe83dbb071 / (mw483b5da9_e52e_4a44_b266_bf68cdb9e368 + mwd923db09_76fb_461e_9b17_6cea54799521^mw8407fd47_1b27_4d79_af74_f9fe83dbb071)
   with mwdc02f50e_ae46_42c6_945c_e724fffeef43 (Vm1) = 900 molecule/second, mw8407fd47_1b27_4d79_af74_f9fe83dbb071 (n1) = 1, mw483b5da9_e52e_4a44_b266_bf68cdb9e368 (Km1) = 500 molecule
83. 83: Cell survival gene + STAT3-P [NUCLEUS] => Angiogenesis/Lymphangiogenesis + Cell survival gene
   rate = mw36cdb6e0_38a6_4025_81bf_f89d879179a2 * mw701412df_b424_40e3_bd87_5edfd45314dc^mw875ae976_dbda_4c72_aa11_28c6592fe42b / (mw24a18c6b_4c22_481f_b005_3f298b09dee2 + mw701412df_b424_40e3_bd87_5edfd45314dc^mw875ae976_dbda_4c72_aa11_28c6592fe42b)
   with mw36cdb6e0_38a6_4025_81bf_f89d879179a2 (Vm1) = 1000 molecule/second, mw24a18c6b_4c22_481f_b005_3f298b09dee2 (Km1) = 500 molecule, mw875ae976_dbda_4c72_aa11_28c6592fe42b (n1) = 1
84. 84: STAT3-P [CYTOSOL] => STAT3-P [NUCLEUS]
   rate = mwbfef79cd_aef5_4d63_9acd_fdc861bf0efd * mw4c53ea8a_725c_4358_8a65_f7a9f12f42e7
   with mwbfef79cd_aef5_4d63_9acd_fdc861bf0efd (kForward) = 0.00934 1/second
85. 85: HIF1a [CYTOSOL] => HIF1a [NUCLEUS]
   rate = mw79067b3f_befd_447e_9666_389aa227bd39 * mwd923db09_76fb_461e_9b17_6cea54799521
   with mw79067b3f_befd_447e_9666_389aa227bd39 (kForward) = 0.00898 1/second